probable transcriptional regulator (PA4436)

Organism: Pseudomonas aeruginosa PAO1
Location: Cytoplasmic
General function: regulation of transcription, DNA-templated
Specific function: DNA binding, sequence-specific DNA binding transcription factor activity, sequence-specific DNA binding

Gene Ontology
Function: DNA binding; sequence-specific DNA binding transcription factor activity; sequence-specific DNA binding
Process: regulation of transcription, DNA-templated